Organism: Arabidopsis thaliana
Category: Metabolite Pathway / Metabolic

Summary
The alanine biosynthesis starts with hypoxic conditions leading to large amounts of alanine being produced either through reactions in chloroplast, mitochondrion or cytoplasm Alanine concentration decreases after the plants return to normal oxygen conditions. Alanine production can be used by plants to conserve nitrogen and carbon atoms during anaerobic fermentation, otherwise, nitrogen and carbon atoms may be lost. Alanine is degraded and the nitrogen stored is released.

Reactions and transport
1. an [L-cysteine desulfurase]-L-cysteine + L-Cysteine => L-Alanine + an [L-cysteine desulfurase] L-cysteine persulfide; catalyst: Cysteine desulfurase 1, chloroplastic (CPNIFS); EC 2.8.1.7,4.4.1.16
2. L-Cysteine + an [L-cysteine desulfurase]-L-cysteine => L-Alanine + an [L-cysteine desulfurase] L-cysteine persulfide; catalyst: Cysteine desulfurase, mitochondrial (NFS1); EC 2.8.1.7; in Mitochondrion
3. Oxoglutaric acid + L-Alanine => L-Glutamic acid + Pyruvic acid; catalyst: Glutamate--glyoxylate aminotransferase 1 (GGT1); EC 2.6.1.4,2.6.1.2, 2.6.1.44, 2.6.1.-
4. Pyruvic acid + L-Tryptophan <=> indole-3-pyruvate + L-Alanine; catalyst: L-tryptophan--pyruvate aminotransferase (TAA1, TAR1, TAR2); EC 2.6.1.27,2.6.1.99
5. L-Glutamic acid + Water + NAD => NADH + Ammonium + Oxoglutaric acid + Hydrogen Ion; catalyst: Glutamate dehydrogenase (GDH2, GDH1); EC 1.4.1.3

Proteins
Cysteine desulfurase 1, chloroplastic (CPNIFS, Q93WX6); Cysteine desulfurase, mitochondrial (NFS1, O49543); Glutamate dehydrogenase 1 (GDH1, Q43314); Glutamate--glyoxylate aminotransferase 1 (GGT1, Q9LR30); Tryptophan aminotransferase-related protein 1 (TAR1, Q9LR29); L-tryptophan--pyruvate aminotransferase 1 (TAA1, Q9S7N2); Tryptophan aminotransferase-related protein 2 (TAR2, Q94A02); Glutamate dehydrogenase 2 (GDH2, Q38946)

Metabolites
Ammonium; Hydrogen Ion; L-Alanine; L-Cysteine; L-Glutamic acid; L-Tryptophan; NAD; NADH; Oxoglutaric acid; Pyruvic acid; Water; an [L-cysteine desulfurase] L-cysteine persulfide; an [L-cysteine desulfurase]-L-cysteine; indole-3-pyruvate

References
PMID 12631323, PMID 12529529, PMID 17319845, PMID 8643469, PMID 9112779, PMID 22108404, PMID 11130712, PMID 27862469, PMID 18394997, PMID 10617198

Pathway: Alanine Metabolism (SMP0002415, PW002521)